Pathway figure: Requirement of DedA family and PMF for efficient synthesis of Ara4N-lipid A
Paper: A DedA Family Membrane Protein Is Required for Burkholderia thailandensis Colistin Resistance. Pradip R. Panta, et al. Front Microbiol. 2019;10:2532. PMC6849406, F8
Possible Homo sapiens genes, matched automatically to the figure's text: ARNT, PRB1

Caption: Requirement of DedA family and PMF for efficient synthesis of Ara4N-lipid A. The Arn operon produces undecaprenyl-P-Ara4N that is found initially in the cytoplasmic leaflet of the inner membrane. The EmrE-like transporters ArnEF catalyze the transbilayer movement of undecaprenyl-P-Ara4N to the periplasmic surface of the inner membrane () where it is a substrate of the glycosyltransferase ArnT (; ). ArnT modifies lipid A with Ara4N on the periplasmic surface of the inner membrane, followed by transport to the outer membrane by the lipopolysaccharide transport pathway (Lpt) (; ) contributing to colistin resistance. Undecaprenyl-P produced is recycled to the cytoplasm possibly by UppP/BacA, the undecaprenyl pyrophosphate phosphatase, which bears similarity to MdfA and other transporters (; ). Both MdfA () and EmrE () are proton-dependent transporters suggesting that the PMF may be required for both the transbilayer movement of undecaprenyl-P-Ara4N and the recycling of undecaprenyl-P. Perturbation of the PMF in DedA family mutants may interfere with either or both of these steps. We have shown that DedA family proteins are likely proton-dependent transporters and efflux of MdfA and EmrE substrates is compromised in the E. coli DedA family mutant BC202, resulting in hypersensitivity to these compounds (, ).
